ModelSEED biochemistry: EC 2.7.10

5 reactions.

rxn06181 | ATP:[protein]-L-tyrosine O-phosphotransferase | ATP + Protein tyrosine <=> ADP + H+ + Protein tyrosine phosphate | EC 2.7.10.1, 2.7.10.2, 2.7.12.1, 2.7.12.2; KEGG R02584; also called ATP:[protein]-L-tyrosine O-phosphotransferase (non-specific)
rxn17679 | JWS | ATP + Protein-Tyrosines <=> ADP + H+ + Protein-tyrosine-phosphates | EC 2.7.10.1, 2.7.10.2; MetaCyc 2.7.10.1-RXN, 2.7.10.2-RXN; also called AATK; AATYK; AATYK2; AATYK3
rxn17680 | JWS | ATP + Protein-Tyrosines <=> ADP + H+ + Protein-tyrosine-phosphates | EC 2.7.10.1, 2.7.10.2; MetaCyc 2.7.10.1-RXN, 2.7.10.2-RXN; also called AATK; AATYK; AATYK2; AATYK3; obsolete duplicate of rxn17679, rxn37939, rxn37940
rxn37939 | 2.7.10.1-RXN.e | ATP + Protein-Tyrosines <=> ADP + H+ + Protein-tyrosine-phosphates | EC 2.7.10.1, 2.7.10.2; MetaCyc 2.7.10.1-RXN, 2.7.10.2-RXN; also called AATK; AATYK; AATYK2; AATYK3; obsolete duplicate of rxn17679, rxn17680, rxn37940
rxn37940 | 2.7.10.1-RXN.r | ATP + Protein-Tyrosines <=> ADP + H+ + Protein-tyrosine-phosphates | EC 2.7.10.1, 2.7.10.2; MetaCyc 2.7.10.1-RXN, 2.7.10.2-RXN; also called AATK; AATYK; AATYK2; AATYK3; obsolete duplicate of rxn17679, rxn17680, rxn37939